Regulon: AraQ regulon
Organism: Bifidobacterium adolescentis ATCC 15703
Source: RegPrecise 3
Regulator type: Transcription factor
Size: 14 genes in 10 operons
Method: comparative genomics reconstruction; positions are relative to the first gene's start codon
Biological process: Central carbohydrate metabolism; Arabinose utilization; Arabinose oligosaccharide utilization
Regulator family: LacI
Regulator locus tag: BAD_1413
Regulog: AraQ - Bifidobacteriaceae

Regulated operons:
Operon eno
  Site: GAGTGTGAGCGTTCACATGG at -106 (score 5.3)
  eno (BAD_0645): Enolase (EC 4.2.1.11)
Operon ldh
  Site: GTATGTGAGCGCTCACAAAA at -23 (score 6.2)
  ldh (BAD_1117): L-lactate dehydrogenase (EC 1.1.1.27)
Operon gap
  Site: GCATGTGAGCGTTCACTGAA at -156 (score 5.1)
  gap (BAD_1079): NAD-dependent glyceraldehyde-3-phosphate dehydrogenase (EC 1.2.1.12)
Operon araQ
  Site: GGTTGTTAGCGCTAACTGAA at -75 (score 5.4)
  araQ (BAD_1413): Transcriptional regulator of central carbohydrate metabolism, LacI family
Operon araB-araD-araA
  Sites: AATAGTGAGCGTTAACAGTG at -82 (score 5.3); AACAGTGAGCGCTAACATTC at -69 (score 5.5)
  araB (BAD_1412): Ribulokinase (EC 2.7.1.16)
  araD (BAD_1411): L-ribulose-5-phosphate 4-epimerase (EC 5.1.3.4)
  araA (BAD_1410): L-arabinose isomerase (EC 5.3.1.4)
Operon PF07944-aga
  Site: GATTGTGAGCGTTAACAAGA at -49 (score 5.5)
  PF07944 (BAD_1529): Putative glycosyl hydrolase of unknown function (DUF1680)
  aga (BAD_1528): Alpha-galactosidase (EC 3.2.1.22)
Operon maa
  Site: TGGTGTGAGCGTTCACTATA at -20 (score 5.4)
  maa (BAD_0431): Maltose O-acetyltransferase (EC 2.3.1.79)
Operon galM
  Site: CATCGTGAGCGGTAACATAG at -57 (score 5)
  galM (BAD_1082): Aldose 1-epimerase (EC 5.1.3.3)
Operon tkt-tal
  Site: AATTGTGAGCGCTAACAGCA at -156 (score 6.1)
  tkt (BAD_0829): Transketolase (EC 2.2.1.1)
  tal (BAD_0830): Transaldolase (EC 2.2.1.2)
Operon pyk
  Site: AATTGTGAGCGCTCACAACA at -51 (score 6.3)
  pyk (BAD_0678): Pyruvate kinase (EC 2.7.1.40)
